Pathway figure: Mechanisms of the integrated stress response (ISR) pathway and its pharmacological modulation
Paper: Integrated Stress Response (ISR) Modulators in Vascular Diseases. Alexander Kalinin, et al. Cells. 2026 Jan;15(1). PMC12786323, F2
Candidate Homo sapiens genes, from OCR of the figure and alias matching: EIF2A, TF, ATF4, ATF3

Caption: The mechanisms of the integrated stress response (ISR) pathway and its pharmacological modulation. The ISR is initiated by stress-sensing kinases (PERK, GCN2, PKR, HRI), which phosphorylate eIF2α. Upon ISR activation, global cap-dependent translation (via impaired ternary complex formation) is suppressed while enabling selective translation of ISR transcription factors (e.g., ATF4/ATF3) and induction of stress-adaptive gene programs. Negative feedback is provided by GADD34/CReP-containing phosphatase complexes. Pharmacologic modulators are indicated: GSK2606414/GSK2656157 (PERK inhibitors), 2-aminopurine/C16 (PKR inhibitors), halofuginone (GCN2 activator), and salubrinal (inhibitor of eIF2α dephosphorylation by PP1–PPP1R15 complexes, prolonging p-eIF2α signaling). Inhibitors are shown in red, while activators are in green
